spore coat protein B
KEGG ortholog K06325
Symbol: cotB

[Functional classification]
KEGG Orthology (KO) > Not Included in Pathway or Brite > Unclassified: signaling and cellular processes > Cell growth

[Genes in model organisms]
Bacillus subtilis subsp. subtilis 168: cotB

[References]
Zheng LB and Losick R. Cascade regulation of spore coat gene expression in Bacillus subtilis. J Mol Biol 212:645-60 (1990) PMID:1691789
